PathWhiz transport with no transporter recorded (Mus musculus)

PE(18:2(9Z,12Z)/20:3(5Z,8Z,11Z)): Endoplasmic Reticulum Membrane => Mitochondrial membrane
PC(18:2(9Z,12Z)/20:3(5Z,8Z,11Z)): Endoplasmic Reticulum Membrane <=> Mitochondrial membrane
PE(18:2(9Z,12Z)/20:3(8Z,11Z,14Z)): Mitochondrial Inner Membrane => Mitochondrial membrane
PE(18:2(9Z,12Z)/20:3(8Z,11Z,14Z)): Endoplasmic Reticulum Membrane => Mitochondrial membrane
PC(18:2(9Z,12Z)/20:3(8Z,11Z,14Z)): Endoplasmic Reticulum Membrane <=> Mitochondrial membrane
PE(18:2(9Z,12Z)/20:4(5Z,8Z,11Z,14Z)): Mitochondrial Inner Membrane => Mitochondrial membrane
PE(18:2(9Z,12Z)/20:4(5Z,8Z,11Z,14Z)): Endoplasmic Reticulum Membrane => Mitochondrial membrane
PC(18:2(9Z,12Z)/20:4(5Z,8Z,11Z,14Z)): Endoplasmic Reticulum Membrane <=> Mitochondrial membrane
PE(18:2(9Z,12Z)/20:4(8Z,11Z,14Z,17Z)): Mitochondrial Inner Membrane => Mitochondrial membrane
PE(18:2(9Z,12Z)/20:4(8Z,11Z,14Z,17Z)): Endoplasmic Reticulum Membrane => Mitochondrial membrane
PC(18:2(9Z,12Z)/20:4(8Z,11Z,14Z,17Z)): Endoplasmic Reticulum Membrane <=> Mitochondrial membrane
PE(18:2(9Z,12Z)/20:5(5Z,8Z,11Z,14Z,17Z)): Mitochondrial Inner Membrane => Mitochondrial membrane
PE(18:2(9Z,12Z)/20:5(5Z,8Z,11Z,14Z,17Z)): Endoplasmic Reticulum Membrane => Mitochondrial membrane
PC(18:2(9Z,12Z)/20:5(5Z,8Z,11Z,14Z,17Z)): Endoplasmic Reticulum Membrane <=> Mitochondrial membrane
PE(18:2(9Z,12Z)/22:0): Mitochondrial Inner Membrane => Mitochondrial membrane
PE(18:2(9Z,12Z)/22:0): Endoplasmic Reticulum Membrane => Mitochondrial membrane
PC(18:2(9Z,12Z)/22:0): Endoplasmic Reticulum Membrane <=> Mitochondrial membrane
PE(18:2(9Z,12Z)/22:1(13Z)): Mitochondrial Inner Membrane => Mitochondrial membrane
PE(18:2(9Z,12Z)/22:1(13Z)): Endoplasmic Reticulum Membrane => Mitochondrial membrane
PC(18:2(9Z,12Z)/22:1(13Z)): Endoplasmic Reticulum Membrane <=> Mitochondrial membrane
PE(18:2(9Z,12Z)/22:2(13Z,16Z)): Mitochondrial Inner Membrane => Mitochondrial membrane
PE(18:2(9Z,12Z)/22:2(13Z,16Z)): Endoplasmic Reticulum Membrane => Mitochondrial membrane
PC(18:2(9Z,12Z)/22:2(13Z,16Z)): Endoplasmic Reticulum Membrane <=> Mitochondrial membrane
PE(18:2(9Z,12Z)/22:4(7Z,10Z,13Z,16Z)): Mitochondrial Inner Membrane => Mitochondrial membrane
PE(18:2(9Z,12Z)/22:4(7Z,10Z,13Z,16Z)): Endoplasmic Reticulum Membrane => Mitochondrial membrane
PC(18:2(9Z,12Z)/22:4(7Z,10Z,13Z,16Z)): Endoplasmic Reticulum Membrane <=> Mitochondrial membrane
PE(18:2(9Z,12Z)/22:5(4Z,7Z,10Z,13Z,16Z)): Mitochondrial Inner Membrane => Mitochondrial membrane
PE(18:2(9Z,12Z)/22:5(4Z,7Z,10Z,13Z,16Z)): Endoplasmic Reticulum Membrane => Mitochondrial membrane
PC(18:2(9Z,12Z)/22:5(4Z,7Z,10Z,13Z,16Z)): Endoplasmic Reticulum Membrane <=> Mitochondrial membrane
PE(18:2(9Z,12Z)/22:5(7Z,10Z,13Z,16Z,19Z)): Mitochondrial Inner Membrane => Mitochondrial membrane
PE(18:2(9Z,12Z)/22:5(7Z,10Z,13Z,16Z,19Z)): Endoplasmic Reticulum Membrane => Mitochondrial membrane
PC(18:2(9Z,12Z)/22:5(7Z,10Z,13Z,16Z,19Z)): Endoplasmic Reticulum Membrane <=> Mitochondrial membrane
PE(18:2(9Z,12Z)/22:6(4Z,7Z,10Z,13Z,16Z,19Z)): Mitochondrial Inner Membrane => Mitochondrial membrane
PE(18:2(9Z,12Z)/22:6(4Z,7Z,10Z,13Z,16Z,19Z)): Endoplasmic Reticulum Membrane => Mitochondrial membrane
PC(18:2(9Z,12Z)/22:6(4Z,7Z,10Z,13Z,16Z,19Z)): Endoplasmic Reticulum Membrane <=> Mitochondrial membrane
PE(18:2(9Z,12Z)/24:0): Mitochondrial Inner Membrane => Mitochondrial membrane
PE(18:2(9Z,12Z)/24:0): Endoplasmic Reticulum Membrane => Mitochondrial membrane
PC(18:2(9Z,12Z)/24:0): Endoplasmic Reticulum Membrane <=> Mitochondrial membrane
PE(18:2(9Z,12Z)/24:1(15Z)): Mitochondrial Inner Membrane => Mitochondrial membrane
PE(18:2(9Z,12Z)/24:1(15Z)): Endoplasmic Reticulum Membrane => Mitochondrial membrane
PC(18:2(9Z,12Z)/24:1(15Z)): Endoplasmic Reticulum Membrane <=> Mitochondrial membrane
PE(18:3(6Z,9Z,12Z)/18:3(6Z,9Z,12Z)): Mitochondrial Inner Membrane => Mitochondrial membrane
PE(18:3(6Z,9Z,12Z)/18:3(6Z,9Z,12Z)): Endoplasmic Reticulum Membrane => Mitochondrial membrane
PC(18:3(6Z,9Z,12Z)/18:3(6Z,9Z,12Z)): Endoplasmic Reticulum Membrane <=> Mitochondrial membrane
PE(18:3(6Z,9Z,12Z)/18:3(9Z,12Z,15Z)): Mitochondrial Inner Membrane => Mitochondrial membrane
PE(18:3(6Z,9Z,12Z)/18:3(9Z,12Z,15Z)): Endoplasmic Reticulum Membrane => Mitochondrial membrane
PC(18:3(6Z,9Z,12Z)/18:3(9Z,12Z,15Z)): Endoplasmic Reticulum Membrane <=> Mitochondrial membrane
PE(18:3(6Z,9Z,12Z)/18:4(6Z,9Z,12Z,15Z)): Mitochondrial Inner Membrane => Mitochondrial membrane
PE(18:3(6Z,9Z,12Z)/18:4(6Z,9Z,12Z,15Z)): Endoplasmic Reticulum Membrane => Mitochondrial membrane
PC(18:3(6Z,9Z,12Z)/18:4(6Z,9Z,12Z,15Z)): Endoplasmic Reticulum Membrane <=> Mitochondrial membrane
PE(18:3(6Z,9Z,12Z)/20:0): Mitochondrial Inner Membrane => Mitochondrial membrane
PE(18:3(6Z,9Z,12Z)/20:0): Endoplasmic Reticulum Membrane => Mitochondrial membrane
PC(18:3(6Z,9Z,12Z)/20:0): Endoplasmic Reticulum Membrane <=> Mitochondrial membrane
PE(18:3(6Z,9Z,12Z)/20:1(11Z)): Mitochondrial Inner Membrane => Mitochondrial membrane
PE(18:3(6Z,9Z,12Z)/20:1(11Z)): Endoplasmic Reticulum Membrane => Mitochondrial membrane
PC(18:3(6Z,9Z,12Z)/20:1(11Z)): Endoplasmic Reticulum Membrane <=> Mitochondrial membrane
PE(18:3(6Z,9Z,12Z)/20:2(11Z,14Z)): Mitochondrial Inner Membrane => Mitochondrial membrane
PE(18:3(6Z,9Z,12Z)/20:2(11Z,14Z)): Endoplasmic Reticulum Membrane => Mitochondrial membrane
PC(18:3(6Z,9Z,12Z)/20:2(11Z,14Z)): Endoplasmic Reticulum Membrane <=> Mitochondrial membrane
PE(18:3(6Z,9Z,12Z)/20:3(5Z,8Z,11Z)): Mitochondrial Inner Membrane => Mitochondrial membrane
PE(18:3(6Z,9Z,12Z)/20:3(5Z,8Z,11Z)): Endoplasmic Reticulum Membrane => Mitochondrial membrane
PC(18:3(6Z,9Z,12Z)/20:3(5Z,8Z,11Z)): Endoplasmic Reticulum Membrane <=> Mitochondrial membrane
PE(18:3(6Z,9Z,12Z)/20:3(8Z,11Z,14Z)): Mitochondrial Inner Membrane => Mitochondrial membrane
PE(18:3(6Z,9Z,12Z)/20:3(8Z,11Z,14Z)): Endoplasmic Reticulum Membrane => Mitochondrial membrane
PC(18:3(6Z,9Z,12Z)/20:3(8Z,11Z,14Z)): Endoplasmic Reticulum Membrane <=> Mitochondrial membrane
PE(18:3(6Z,9Z,12Z)/20:4(5Z,8Z,11Z,14Z)): Mitochondrial Inner Membrane => Mitochondrial membrane
PE(18:3(6Z,9Z,12Z)/20:4(5Z,8Z,11Z,14Z)): Endoplasmic Reticulum Membrane => Mitochondrial membrane
PC(18:3(6Z,9Z,12Z)/20:4(5Z,8Z,11Z,14Z)): Endoplasmic Reticulum Membrane <=> Mitochondrial membrane
PE(18:3(6Z,9Z,12Z)/20:4(8Z,11Z,14Z,17Z)): Mitochondrial Inner Membrane => Mitochondrial membrane
PE(18:3(6Z,9Z,12Z)/20:4(8Z,11Z,14Z,17Z)): Endoplasmic Reticulum Membrane => Mitochondrial membrane
PC(18:3(6Z,9Z,12Z)/20:4(8Z,11Z,14Z,17Z)): Endoplasmic Reticulum Membrane <=> Mitochondrial membrane
PE(18:3(6Z,9Z,12Z)/20:5(5Z,8Z,11Z,14Z,17Z)): Mitochondrial Inner Membrane => Mitochondrial membrane
PE(18:3(6Z,9Z,12Z)/20:5(5Z,8Z,11Z,14Z,17Z)): Endoplasmic Reticulum Membrane => Mitochondrial membrane
PC(18:3(6Z,9Z,12Z)/20:5(5Z,8Z,11Z,14Z,17Z)): Endoplasmic Reticulum Membrane <=> Mitochondrial membrane
PE(18:3(6Z,9Z,12Z)/22:0): Mitochondrial Inner Membrane => Mitochondrial membrane
PE(18:3(6Z,9Z,12Z)/22:0): Endoplasmic Reticulum Membrane => Mitochondrial membrane
PC(18:3(6Z,9Z,12Z)/22:0): Endoplasmic Reticulum Membrane <=> Mitochondrial membrane
PE(18:3(6Z,9Z,12Z)/22:1(13Z)): Mitochondrial Inner Membrane => Mitochondrial membrane
PE(18:3(6Z,9Z,12Z)/22:1(13Z)): Endoplasmic Reticulum Membrane => Mitochondrial membrane
PC(18:3(6Z,9Z,12Z)/22:1(13Z)): Endoplasmic Reticulum Membrane <=> Mitochondrial membrane
PE(18:3(6Z,9Z,12Z)/22:2(13Z,16Z)): Mitochondrial Inner Membrane => Mitochondrial membrane
PE(18:3(6Z,9Z,12Z)/22:2(13Z,16Z)): Endoplasmic Reticulum Membrane => Mitochondrial membrane
PC(18:3(6Z,9Z,12Z)/22:2(13Z,16Z)): Endoplasmic Reticulum Membrane <=> Mitochondrial membrane
PE(18:3(6Z,9Z,12Z)/22:4(7Z,10Z,13Z,16Z)): Mitochondrial Inner Membrane => Mitochondrial membrane
PE(18:3(6Z,9Z,12Z)/22:4(7Z,10Z,13Z,16Z)): Endoplasmic Reticulum Membrane => Mitochondrial membrane
PC(18:3(6Z,9Z,12Z)/22:4(7Z,10Z,13Z,16Z)): Endoplasmic Reticulum Membrane <=> Mitochondrial membrane
PE(18:3(6Z,9Z,12Z)/22:5(4Z,7Z,10Z,13Z,16Z)): Mitochondrial Inner Membrane => Mitochondrial membrane
PE(18:3(6Z,9Z,12Z)/22:5(4Z,7Z,10Z,13Z,16Z)): Endoplasmic Reticulum Membrane => Mitochondrial membrane
PC(18:3(6Z,9Z,12Z)/22:5(4Z,7Z,10Z,13Z,16Z)): Endoplasmic Reticulum Membrane <=> Mitochondrial membrane
PE(18:3(6Z,9Z,12Z)/22:5(7Z,10Z,13Z,16Z,19Z)): Mitochondrial Inner Membrane => Mitochondrial membrane
PE(18:3(6Z,9Z,12Z)/22:5(7Z,10Z,13Z,16Z,19Z)): Endoplasmic Reticulum Membrane => Mitochondrial membrane
PC(18:3(6Z,9Z,12Z)/22:5(7Z,10Z,13Z,16Z,19Z)): Endoplasmic Reticulum Membrane <=> Mitochondrial membrane
PE(18:3(6Z,9Z,12Z)/22:6(4Z,7Z,10Z,13Z,16Z,19Z)): Mitochondrial Inner Membrane => Mitochondrial membrane
PE(18:3(6Z,9Z,12Z)/22:6(4Z,7Z,10Z,13Z,16Z,19Z)): Endoplasmic Reticulum Membrane => Mitochondrial membrane
PC(18:3(6Z,9Z,12Z)/22:6(4Z,7Z,10Z,13Z,16Z,19Z)): Endoplasmic Reticulum Membrane <=> Mitochondrial membrane